vanadium dioxide
Homo sapiens, Comparative Toxicogenomics Database, MeSH C581824

Vanadium dioxide results in increased expression of protein:
- CDC25C, TP53 (PMID 33913241)

Interactions in context:
- SLC11A2 protein results in increased transport of vanadium dioxide (PMID 22736759)
